# ATP:3-O-[N-acetyl-beta-D-galactosaminyl-(1->3)-N-acetyl-beta-D-glucosaminyl-(1->4)-alpha-D-mannosyl]-L-threonyl-[protein] 6-phosphotransferase
KEGG reaction R11400

[Equation]
ATP + 3-O-[N-Acetyl-beta-D-galactosaminyl-(1->3)-N-acetyl-beta-D-glucosaminyl-(1->4)-alpha-D-mannosyl]-L-threonyl-[protein] <=> ADP + 3-O-[N-Acetyl-beta-D-galactosaminyl-(1->3)-N-acetyl-beta-D-glucosaminyl-(1->4)-alpha-D-(6-phospho)mannosyl]-L-threonyl-[protein]

[Compounds]
* ATP (C00002, C10H16N5O13P3)
* ADP (C00008, C10H15N5O10P2)
* 3-O-[N-Acetyl-beta-D-galactosaminyl-(1->3)-N-acetyl-beta-D-glucosaminyl-(1->4)-alpha-D-mannosyl]-L-threonyl-[protein] (C20734, C27H44N4O18R2)
* 3-O-[N-Acetyl-beta-D-galactosaminyl-(1->3)-N-acetyl-beta-D-glucosaminyl-(1->4)-alpha-D-(6-phospho)mannosyl]-L-threonyl-[protein] (C21366, C27H45N4O21PR2)

[Substrate-product pairs]
* 3-O-[N-Acetyl-beta-D-galactosaminyl-(1->3)-N-acetyl-beta-D-glucosaminyl-(1->4)-alpha-D-mannosyl]-L-threonyl-[protein] / 3-O-[N-Acetyl-beta-D-galactosaminyl-(1->3)-N-acetyl-beta-D-glucosaminyl-(1->4)-alpha-D-(6-phospho)mannosyl]-L-threonyl-[protein] (RC00017)

[Enzymes]
* glycoprotein-mannosyl O6-kinase (EC 2.7.1.183)

[Orthologs]
* glycoprotein-mannosyl O6-kinase (SGK196, K17547): human POMK

[Cross-references]
* RHEA: 52619
